MNXR144734: Phosphatidylglycine Synthase (SA) 2

Reaction: 50 CMP + Phosphatidylglycine_SA2 = 50 glycine + CDPdiacylglycerol (Saureus)
Not balanced or not checked.
Compounds:
- CMP (MNXM1103302; chebi:60377), C9H12N3O8P, charge -2, SMILES NC1=NC(=O)N([C@@H]2O[C@H](COP(=O)([O-])[O-])[C@@H](O)[C@H]2O)C=C1
- Phosphatidylglycine_SA2 (MNXM92567; seedM:cpd16087)
- glycine (MNXM29; chebi:57305), C2H5NO2, charge 0, SMILES [NH3+]CC(=O)[O-]
- CDPdiacylglycerol (Saureus) (MNXM90614; biggM:cdpdag_SA)

The same reaction in each source database:
- ModelSEED rxn10873 (Phosphatidylglycine Synthase (SA) 2; PGLYSA_SA2): Glycine + 0.02 CDPdiacylglycerol (Saureus) = CMP + H+ + 0.02 Phosphatidylglycine_SA2
